A compound

## Properties
- Formula: C27H48O3
- Exact mass: 420.3603
- Mol weight: 420.67

## Reactions
- this compound + Oxygen + 2 H+ + 2 Reduced adrenal ferredoxin <=> 3alpha,7alpha,12alpha,26-Tetrahydroxy-5beta-cholestane + H2O + 2 Oxidized adrenal ferredoxin (R04807, EC 1.14.15.15)
- this compound + NAD+ <=> 7alpha,12alpha-Dihydroxy-5beta-cholestan-3-one + NADH + H+ (R04824, EC 1.1.1.50)
- this compound + NADP+ <=> 7alpha,12alpha-Dihydroxy-5beta-cholestan-3-one + NADPH + H+ (R04825, EC 1.1.1.50)
- 3alpha,7alpha-Dihydroxy-5beta-cholestane + [Reduced NADPH---hemoprotein reductase] + Oxygen <=> this compound + [Oxidized NADPH---hemoprotein reductase] + H2O (R07204, EC 1.14.14.139)
- this compound + 6 Reduced adrenal ferredoxin + 6 H+ + 3 Oxygen <=> 3alpha,7alpha,12alpha-Trihydroxy-5beta-cholestanoate + 6 Oxidized adrenal ferredoxin + 4 H2O (R11142, EC 1.14.15.15)

## Pathways
- Primary bile acid biosynthesis (map00120)
- Metabolic pathways (map01100)

## Modules
- Bile acid biosynthesis, cholesterol => cholate/chenodeoxycholate (M00104)

## Classification
- Lipids > ST  Sterol lipids > ST04 Bile acids and derivatives > ST0403 C27 bile acids, alcohols, and derivatives

This compound is 3alpha,7alpha,12alpha-Trihydroxy-5beta-cholestane.
KEGG compound C05454
Also called: 5beta-Cholestane-3alpha,7alpha,12alpha-triol; 3alpha,7alpha,12alpha-Trihydroxycoprostane

## Cross-references
- CAS: 547-96-6
- PubChem: 7816
- ChEBI: 16496
- LIPIDMAPS: LMST04030035
- J-GLOBAL: J40.089K
